Sulfapyridine (USP/INN)
KEGG drug D02434

Properties
Formula: C11H11N3O2S
Exact mass: 249.0572
Mol weight: 249.29

Efficacy
Antibacterial, Folic acid biosynthesis inhibitor

Targets
dihydropteroate synthase

Pathways of the targets
Folate biosynthesis (ko00790)

Class
Antibacterial
DG01787  Sulfonamide antibacterial
DG01784  Short-acting sulfonamide

Classification
Anatomical Therapeutic Chemical (ATC) classification > J ANTIINFECTIVES FOR SYSTEMIC USE > J01 ANTIBACTERIALS FOR SYSTEMIC USE > J01E SULFONAMIDES AND TRIMETHOPRIM > J01EB Short-acting sulfonamides > J01EB04 Sulfapyridine
Drug groups > Antibacterial > DG01787  Sulfonamide antibacterial > DG01784  Short-acting sulfonamide
Antimicrobials > Antibacterials > Folic acid biosynthesis inhibitor > Short-acting sulfonamide

Comment
ATC code: J01EB04

Cross-references
CAS: 144-83-2
PubChem: 7849492
ChEBI: 132842
PDB-CCD: SFY[PDBj]
LigandBox: D02434
J-GLOBAL: J5.831I
